Type: chemical
Organism: Homo sapiens

Targets:
[this chemical] down-regulates IGF1R by chemical inhibition. Other

Regulator: NVP-ADW742
Identifier: CID:9825149